abscisate(in) + ATP + H2O = abscisate(out) + ADP + phosphate + H(+)
Rhea reaction RHEA:63932

Left side:
- abscisate [abscisates] (inside): CHEBI:62432; formula C15H19O4, charge -1; SMILES CC1=CC(=O)CC(C)(C)C1(O)/C=C/C(C)=CC(=O)[O-]
- ATP [ATP(4−)]: CHEBI:30616; formula C10H12N5O13P3, charge -4; SMILES Nc1ncnc2c1ncn2[C@@H]1O[C@H](COP(=O)([O-])OP(=O)([O-])OP(=O)([O-])[O-])[C@@H](O)[C@H]1O
- H2O [water]: CHEBI:15377; formula H2O, charge 0; SMILES O
Right side:
- abscisate [abscisates] (outside): CHEBI:62432; formula C15H19O4, charge -1; SMILES CC1=CC(=O)CC(C)(C)C1(O)/C=C/C(C)=CC(=O)[O-]
- ADP [ADP(3−)]: CHEBI:456216; formula C10H12N5O10P2, charge -3; SMILES Nc1ncnc2c1ncn2[C@@H]1O[C@H](COP(=O)([O-])OP(=O)([O-])[O-])[C@@H](O)[C@H]1O
- phosphate [hydrogenphosphate]: CHEBI:43474; formula HO4P, charge -2; SMILES O=P([O-])([O-])O
- H(+) [hydron]: CHEBI:15378; formula H, charge 1; SMILES [H+]
Reaction SMILES (left to right): [H]C(C(=O)[O-])=C(C)/C=C/C1(O)C(C)=CC(=O)CC1(C)C.NC1=NC=NC2=C1N=CN2[C@@H]1O[C@H](COP(=O)([O-])OP(=O)([O-])OP(=O)([O-])[O-])[C@@H](O)[C@H]1O.[H]O[H]>>[H]C(C(=O)[O-])=C(C)/C=C/C1(O)C(C)=CC(=O)CC1(C)C.NC1=NC=NC2=C1N=CN2[C@@H]1O[C@H](COP(=O)([O-])OP(=O)([O-])[O-])[C@@H](O)[C@H]1O.O=P([O-])([O-])O.[H+]
Status: approved, transport across a membrane, chemically balanced.

Enzymes curated in Swiss-Prot (2 proteins, 1 organisms):
- Arabidopsis thaliana (Mouse-ear cress): ABCG31, ABC transporter G family member 31 (Q7PC88; physiological direction left-to-right; experimental; PMID:26334616); ABCG25, ABC transporter G family member 25 (Q84TH5; physiological direction left-to-right; experimental; PMID:20133881, PMID:24521878, PMID:26334616)

Literature: PMID:20133881
